Metabolic Pathway of Branched Chain Aminoacids
Comprehensive Iranian guidelines for the diagnosis and management of maple syrup urine disease: an evidence- and consensus- based approach. Noushin Rostampour, et al. Orphanet J Rare Dis. 2025;20(NA). PMC11707931, F1

Metabolic Pathway of Branched Chain Aminoacids. BCAT: Branched−chain amino acid transferase, BCKDH: Branched chain alpha−keto acid dehydrogenase, IBDH: Isobutyryl CoA dehydrogenase, MBCAD: Methyl butyryl CoA dehydrogenase, IVD: Isovalery CoA dehydrogenase, 3−MCC: 3−methylcrotonyl−CoA Carboxylase, HIBDA: 3−Hydroxyisobutyryl CoA deacetylase, MHBD: 2−methyl−3−hydroxyisobutyric dehydrogenase, 3−MGA: 3−methylglutaconic−CoA hydratase, HIBDH: 3−Hydroxy isobutyrate dehydrogenase, T2: mitochondrial acetoacetyl−CoA thiolase. HMGL: 3−hydroxy3−methylglutaryl−CoA lyase, MMSDH: Methylmalonic semialdehyde dehydrogenase, PCC: Propionyl coA carboxylase
